Curated chemical-gene interactions, Comparative Toxicogenomics Database
Organism: Rattus norvegicus

Interactions in context:
- the compound inhibits the reaction [Streptozocin results in decreased activity of CAT protein] (PMID 34477272)
- the compound inhibits the reaction [Streptozocin results in increased expression of IL1B protein] (PMID 34477272)
- the compound inhibits the reaction [Streptozocin results in increased expression of MYD88 mRNA] (PMID 34477272)
- the compound inhibits the reaction [Streptozocin results in increased expression of NLRP3 mRNA] (PMID 34477272)
- the compound inhibits the reaction [Streptozocin results in increased expression of TLR4 mRNA] (PMID 34477272)
- the compound inhibits the reaction [Streptozocin results in increased expression of TNF protein] (PMID 34477272)

Effects on cell and tissue processes:
- the compound inhibits the reaction [Carrageenan results in increased cell-cell adhesion], in Mesentery, Blood Vessels (PMID 28559105)
- the compound inhibits the reaction [[Streptozocin affects cholesterol metabolic process] which results in increased abundance of Cholesterol], in Serum (PMID 34477272)
- the compound inhibits the reaction [Streptozocin results in decreased glutathione peroxidase activity], in Liver (PMID 34477272)
- the compound inhibits the reaction [Streptozocin results in decreased glutathione transferase activity], in Liver (PMID 34477272)
- the compound inhibits the reaction [Carrageenan results in increased leukocyte tethering or rolling], in Mesentery, Blood Vessels (PMID 28559105)
- the compound inhibits the reaction [[Streptozocin affects lipid catabolic process] which results in increased abundance of Malondialdehyde], in Liver (PMID 34477272)
- the compound inhibits the reaction [Streptozocin results in decreased superoxide dismutase activity], in Liver (PMID 34477272)
- the compound inhibits the reaction [[Streptozocin affects triglyceride metabolic process] which results in increased abundance of Triglycerides], in Serum (PMID 34477272)

Compound: myrtenol (MeSH C534317)
